Organism: Escherichia coli K-12 MG1655
EC: 2.6.1.2
Location: Cytoplasm
General function: Amino acid transport and metabolism
Specific function: Specific function unknown

Reactions:
Pyruvic acid + L-Glutamic acid + L-Glutamate => Oxoglutaric acid + L-Alanine

Metabolites:
alpha-Ketoglutarate; L-Alanine; L-Glutamate; Oxoglutaric acid; Pyruvic acid

Gene Ontology:
Function: binding; catalytic activity; cofactor binding; pyridoxal phosphate binding; transferase activity; transferase activity, transferring nitrogenous groups
Process: biosynthetic process; metabolic process

References:
PMID 9278503, PMID 16738553, PMID 17209026, PMID 9205837

Protein: Uncharacterized aminotransferase yfdZ (yfdZ, b2379, UniProt P77434)